Curated chemical-gene interactions, Comparative Toxicogenomics Database
Organism: Sus scrofa

The compound affects the folding of protein:
- DUOX2 (PMID 10601291)

The compound results in increased expression of protein:
- HIF1A (PMID 11514583)

The compound affects the localization of protein:
- NOS3 (PMID 9546377)

The compound results in decreased phosphorylation of protein:
- NOS3 (PMID 9546377)

Interactions in context:
- Dimercaprol inhibits the reaction [the compound inhibits the reaction [INS protein results in increased uptake of 2-(methylamino)isobutyric acid]] (PMID 1928324)
- the compound inhibits the reaction [INS protein results in increased transport of Glucose] (PMID 8048502)
- the compound inhibits the reaction [INS protein results in increased uptake of 2-(methylamino)isobutyric acid] (PMID 1928324)

Effects on cell and tissue processes:
- Dithioerythritol inhibits the reaction [the compound results in increased ATP hydrolysis activity], in Mitochondria (PMID 27780711)
- the compound results in increased ATP hydrolysis activity, in Mitochondria (PMID 27780711)

Compound: oxophenylarsine (MeSH C029341)
